Nucleotide synthesis, structure, and nomenclature
Purine nucleotide metabolism regulates expression of the human immune ligand MICA. Michael T. McCarthy, et al. J Biol Chem. 2018 Mar 16;293(11):3913-3924. PMC5857976, F4

Nucleotide synthesis, structure, and nomenclature. A, ribose 5-phosphate (R5P) is produced by the metabolism of glucose 6-phosphate (G6P) through the pentose phosphate pathway (PPP). Phosphoribosyl pyrophosphate (PRPP) is essential for both salvage purine synthesis and de novo purine synthesis. The inhibitors DON and azaserine inhibit enzymes in the de novo purine synthesis pathway proximal to the intermediate AICA-Rt. The nucleoside AICA-Rs is readily transported across the cell membrane and is phosphorylated by adenosine kinase to the de novo synthesis pathway intermediate AICA-Rt. B, nucleobases and nucleosides are readily transportable across the cell membrane. Nucleotides (phosphonucleosides) have low cell membrane permeability. C, de novo and salvage purine synthesis both depend on PRPP. The carbon 5′-phosphate moiety of PRPP, originally added to glucose by hexokinase, defines purine synthesis pathway intermediates as nucleotides. In de novo synthesis, the purine ring is built directly onto PRPP. In contrast, the pyrimidine nucleobase is synthesized independently of PRPP, which is added to the complete nucleobase to form a pyrimidine nucleotide. GAR, glycinamide ribonucleotide; NTP, nucleotide triphosphate; AK, adenosine kinase; arrows represent multistep metabolic pathways.
